SynGO synapse annotation of Adra2a
Organism: Mus musculus
Type: Gene Ontology causal activity model
Rationale: This paper systematically analyzed the functional consequences of loss of individual and multiple G-Protein coupled alpha2A adrenergic receptor (AR) subtypes using alpha2A-, alpha2B-, and alpha2C-KO mice. Receptor autoradiography using radiolabelled RX821002 revealed that alpha2A-and -2C are the two main alpha2 subtypes expressed in the mouse brain. Only the alpha2AC-DKO shows a complete loss of receptor labelling (Fig. 1A). These findings were confirmed by using a radioligand binding assay in purified brain synaptosomes (Fig. 1B). In wildtype acute slices of mouse cortex, application of the alpha2-agonist UK14,304 (Fig. 2A, B) or norepinephrine (Fig. 2C) caused an inhibition of radiolabelled norepinephrine release. In slices from alpha2A-KO and -2AC-DKO mice, norepinephrine release is not inhibited (Fig. 2B, C). Extensive electrical stimulation induces endogenous norepinephrine release caused an inhibition of radiolabelled norepinephrine in control slices, but not in -2AC-DKO slices, indicating that alpha2-ARs are presynaptic autoreceptors that inhibit synaptic transmission upon activation. Further, exogenous application of the alpha2-agonist UK14,304 causes a reduction in radiolabelled dopamine release from basal ganglia from wildtype mice that is only little affected in alpha2AC-DKO mice (Fig. 4B). Also presynaptic glutamate release have been shown to be affected upon activation of presynaptic alpha2-ARs probably due to inhibition of presynaptic N-type Ca2+-channels and activation of inwardly-rectifying K+-channels (see linked papers).. Experimental description: For this study mice carrying targeted deletions of the genes encoding α2A-, α2B-, or α2C-adrenergic receptors (α2-KO) were used.

Annotated activities:
1. activity of Adra2a [knockout, pharmacological assay, radioisotope assay: PMID 11927164]
   part of: presynaptic modulation of chemical synaptic transmission (occurs in dopaminergic synapse (part of cerebral cortex)) [PMID 11927164]

2. activity of Adra2a [knockout, pharmacological assay, radioisotope assay: PMID 11927164]
   part of: presynaptic modulation of chemical synaptic transmission (occurs in dopaminergic synapse (part of basal ganglion)) [PMID 11927164]

Gene products: Adra2a